Pathway figure: VPA impacts the B cell differentiation into plasma cells and in the isotype switch and maturation affinity of immunoglobulins
Paper: Exploring the Drug Repurposing Versatility of Valproic Acid as a Multifunctional Regulator of Innate and Adaptive Immune Cells. Rodolfo Soria-Castro, et al. J Immunol Res. 2019;2019:9678098. PMC6437734, F10
Possible Homo sapiens genes, matched automatically to the figure's text: CD40, IL4R, SCAP, PRDM1, AICDA, CD69
Possible Mus musculus genes, matched automatically to the figure's text: Cd40, Scap, Prdm1, Aicda, Cd69

Caption: VPA impacts the B cell differentiation into plasma cells and in the isotype switch and maturation affinity of immunoglobulins. There are various signals by which B lymphocytes can differentiate into plasma cells that produce one or another immunoglobulin. CD40L+IL-21 promote IgM production and isotype switch into IgG and IgA; LPS+IL-4 induce isotype switch into IgG1; CD40L and IL-4 enable isotype switch into IgE; and IL-4+IL-5+LPS+TGF-β+dextran-conjugated anti IgD (not shown) prompt isotype switch into IgA. Isotype switch is mainly mediated by AID expression, while the naïve B lymphocyte differentiation into a plasma cell is governed by Blimp-1. VPA interferes with those mechanisms by inhibiting several HDACs, which promotes an increase in acetylation of the H3 that is next to the codifying genes for multiple miRNAs, which then block mRNA for AID (Aicda) and for Blimp-1 (Prdm1). Besides, VPA inhibits the expression of the early activation molecule CD69 and of MHC-II. Furthermore, this effect could be employed to reduce the generation of autoantibodies in mouse experimental lupus models. Green arrows indicate the processes, molecules, or mediators in the signaling pathway that are augmented and/or promoted by VPA. Red arrows indicate processes, molecules, or mediators in the signaling pathway that are inhibited by VPA. Figure based on [].
